Candidate Homo sapiens genes, from OCR of the figure and alias matching: CDH1, RAC1, RHO, DNAJA4, ROCK1

Caption: F-actin correlation pathway diagram. RhoA and ROCK1 were regulatory factors upstream of F-actin. The expression of F-actin was regulated by RhoA/ROCK1/LIMK/coffin or MLC pathway. DnaJA4 may inhibit the RhoA/ROCK1 pathway protein expression. GPCR: G-protein-coupled receptor; MLC: Myosin light chain; ROCK: rho-associated serine/threonine kinase.
Paper: DnaJA4 is involved in responses to hyperthermia by regulating the expression of F-actin in HaCaT cells. Rui-Jiao Liu, et al. Chin Med J (Engl). 2021 Feb 20;134(4):456-462. PMC7909315, F4
Pathway figure: F-actin correlation pathway diagram
